Swainston2016 - Reconstruction of human metabolic network (Recon 2.2) (BioModels MODEL1603150001): Transport, extracellular (part 3 of 15)
Organism: Homo sapiens
1472 reactions and 242 genes.

162. Resistance-Nodulation-Cell Division (RND) TCDB:2.A.60.1.5
   hydrogencarbonate [cytoplasm] + prostaglandin I2(1-) [extracellular space] + glutathionyl-leuc4 [cytoplasm] <-> hydrogencarbonate [extracellular space] + prostaglandin I2(1-) [cytoplasm] + glutathionyl-leuc4 [extracellular space]
   Genes: SLCO1B1 [HGNC:10959]
   Evidence: PMID 11076396, 14579113

163. Resistance-Nodulation-Cell Division (RND) TCDB:2.A.60.1.14
   hydrogencarbonate [extracellular space] + histaminium [cytoplasm] + glutathionyl-leuc4 [extracellular space] <-> hydrogencarbonate [cytoplasm] + histaminium [extracellular space] + glutathionyl-leuc4 [cytoplasm]
   Genes: SLCO1A2 [HGNC:10956]
   Evidence: PMID 14579113

164. Resistance-Nodulation-Cell Division (RND) TCDB:2.A.60.1.14
   hydrogencarbonate [extracellular space] + noradrenaline [cytoplasm] + glutathionyl-leuc4 [extracellular space] <-> hydrogencarbonate [cytoplasm] + noradrenaline [extracellular space] + glutathionyl-leuc4 [cytoplasm]
   Genes: SLCO1A2 [HGNC:10956]
   Evidence: PMID 14579113

165. Resistance-Nodulation-Cell Division (RND) TCDB:2.A.60.1.14
   hydrogencarbonate [extracellular space] + serotonin(1+) [cytoplasm] + glutathionyl-leuc4 [extracellular space] <-> hydrogencarbonate [cytoplasm] + serotonin(1+) [extracellular space] + glutathionyl-leuc4 [cytoplasm]
   Genes: SLCO1A2 [HGNC:10956]
   Evidence: PMID 14579113

166. Resistance-Nodulation-Cell Division (RND) TCDB:2.A.60.1.14
   hydrogencarbonate [extracellular space] + acetylcholine [cytoplasm] + glutathionyl-leuc4 [extracellular space] <-> hydrogencarbonate [cytoplasm] + acetylcholine [extracellular space] + glutathionyl-leuc4 [cytoplasm]
   Genes: SLCO1A2 [HGNC:10956]
   Evidence: PMID 14579113

167. Resistance-Nodulation-Cell Division (RND) TCDB:2.A.60.1.14
   hydrogencarbonate [cytoplasm] + acetylcholine [extracellular space] + glutathionate(1-) [cytoplasm] <-> hydrogencarbonate [extracellular space] + acetylcholine [cytoplasm] + glutathionate(1-) [extracellular space]
   Genes: SLCO1A2 [HGNC:10956]
   Evidence: PMID 14579113

168. Acetylcholine secretion via secretory vesicle (ATP driven)
   H2O [cytoplasm] + ATP(4-) [cytoplasm] + acetylcholine [cytoplasm] -> ADP(3-) [cytoplasm] + H+ [cytoplasm] + phosphate [cytoplasm] + acetylcholine [extracellular space]
   Genes: SLC18A3 [HGNC:10936]
   Evidence: PMID 12827358, 15383652
   Note: SAB This reaction represents the ATP driven secretion of ach from the cell. It leaves out the vesicle because that is not a compartment. ATP:H ratio is assumed as 1:3 for vacuolar ATPase and substrate:h ratio is 1:2. This gives a 3:2 ratio for substrate:ATP

169. Major Facilitator(MFS) TCDB:2.A.1.19.1
   acetylcholine [extracellular space] <-> acetylcholine [cytoplasm]
   Genes: SLC22A1 [HGNC:10963]
   Evidence: PMID 12883891

170. Resistance-Nodulation-Cell Division (RND) TCDB:2.A.60.1.14
   hydrogencarbonate [extracellular space] + acetylcholine [cytoplasm] + S-(2,4-dinitrophenyl)glutathione [extracellular space] <-> hydrogencarbonate [cytoplasm] + acetylcholine [extracellular space] + S-(2,4-dinitrophenyl)glutathione [cytoplasm]
   Genes: SLCO1A2 [HGNC:10956]
   Evidence: PMID 14579113

171. ATP-binding Cassette (ABC) TCDB:3.A.1.208.15
   H2O [cytoplasm] + ATP(4-) [cytoplasm] + S-(2,4-dinitrophenyl)glutathione [cytoplasm] -> ADP(3-) [cytoplasm] + H+ [cytoplasm] + phosphate [cytoplasm] + S-(2,4-dinitrophenyl)glutathione [extracellular space]
   Genes: ABCC5 [HGNC:56]
   Evidence: PMID 16858612

172. Resistance-Nodulation-Cell Division (RND) TCDB:2.A.60.1.5
   hydrogencarbonate [cytoplasm] + leukotriene A4(1-) [extracellular space] + S-(2,4-dinitrophenyl)glutathione [cytoplasm] <-> hydrogencarbonate [extracellular space] + leukotriene A4(1-) [cytoplasm] + S-(2,4-dinitrophenyl)glutathione [extracellular space]
   Genes: SLCO1B1 [HGNC:10959]
   Evidence: PMID 11076396, 14579113

173. Resistance-Nodulation-Cell Division (RND) TCDB:2.A.60.1.5
   hydrogencarbonate [cytoplasm] + leukotriene B4(1-) [extracellular space] + S-(2,4-dinitrophenyl)glutathione [cytoplasm] <-> hydrogencarbonate [extracellular space] + leukotriene B4(1-) [cytoplasm] + S-(2,4-dinitrophenyl)glutathione [extracellular space]
   Genes: SLCO1B1 [HGNC:10959]
   Evidence: PMID 11076396, 14579113

174. Resistance-Nodulation-Cell Division (RND) TCDB:2.A.60.1.5
   hydrogencarbonate [cytoplasm] + leukotriene E4(1-) [extracellular space] + S-(2,4-dinitrophenyl)glutathione [cytoplasm] <-> hydrogencarbonate [extracellular space] + leukotriene E4(1-) [cytoplasm] + S-(2,4-dinitrophenyl)glutathione [extracellular space]
   Genes: SLCO1B1 [HGNC:10959]
   Evidence: PMID 11076396, 14579113

175. Resistance-Nodulation-Cell Division (RND) TCDB:2.A.60.1.5
   hydrogencarbonate [cytoplasm] + leukotriene F4 [extracellular space] + S-(2,4-dinitrophenyl)glutathione [cytoplasm] <-> hydrogencarbonate [extracellular space] + leukotriene F4 [cytoplasm] + S-(2,4-dinitrophenyl)glutathione [extracellular space]
   Genes: SLCO1B1 [HGNC:10959]
   Evidence: PMID 11076396, 14579113

176. Resistance-Nodulation-Cell Division (RND) TCDB:2.A.60.1.5
   hydrogencarbonate [cytoplasm] + mono(glucosyluronic acid)bilirubin(2-) [extracellular space] + S-(2,4-dinitrophenyl)glutathione [cytoplasm] <-> hydrogencarbonate [extracellular space] + mono(glucosyluronic acid)bilirubin(2-) [cytoplasm] + S-(2,4-dinitrophenyl)glutathione [extracellular space]
   Genes: SLCO1B1 [HGNC:10959]
   Evidence: PMID 11076396, 14579113

177. Resistance-Nodulation-Cell Division (RND) TCDB:2.A.60.1.5
   hydrogencarbonate [cytoplasm] + S-(2,4-dinitrophenyl)glutathione [cytoplasm] + prostaglandin A1(1-) [extracellular space] <-> hydrogencarbonate [extracellular space] + S-(2,4-dinitrophenyl)glutathione [extracellular space] + prostaglandin A1(1-) [cytoplasm]
   Genes: SLCO1B1 [HGNC:10959]
   Evidence: PMID 11076396, 14579113

178. Resistance-Nodulation-Cell Division (RND) TCDB:2.A.60.1.5
   hydrogencarbonate [cytoplasm] + S-(2,4-dinitrophenyl)glutathione [cytoplasm] + prostaglandin A2 [extracellular space] <-> hydrogencarbonate [extracellular space] + S-(2,4-dinitrophenyl)glutathione [extracellular space] + prostaglandin A2 [cytoplasm]
   Genes: SLCO1B1 [HGNC:10959]
   Evidence: PMID 11076396, 14579113

179. Resistance-Nodulation-Cell Division (RND) TCDB:2.A.60.1.5
   hydrogencarbonate [cytoplasm] + S-(2,4-dinitrophenyl)glutathione [cytoplasm] + prostaglandin B1 [extracellular space] <-> hydrogencarbonate [extracellular space] + S-(2,4-dinitrophenyl)glutathione [extracellular space] + prostaglandin B1 [cytoplasm]
   Genes: SLCO1B1 [HGNC:10959]
   Evidence: PMID 11076396, 14579113

180. Resistance-Nodulation-Cell Division (RND) TCDB:2.A.60.1.5
   hydrogencarbonate [cytoplasm] + S-(2,4-dinitrophenyl)glutathione [cytoplasm] + prostaglandin B2 [extracellular space] <-> hydrogencarbonate [extracellular space] + S-(2,4-dinitrophenyl)glutathione [extracellular space] + prostaglandin B2 [cytoplasm]
   Genes: SLCO1B1 [HGNC:10959]
   Evidence: PMID 11076396, 14579113

181. Resistance-Nodulation-Cell Division (RND) TCDB:2.A.60.1.5
   hydrogencarbonate [cytoplasm] + S-(2,4-dinitrophenyl)glutathione [cytoplasm] + prostaglandin C1(1-) [extracellular space] <-> hydrogencarbonate [extracellular space] + S-(2,4-dinitrophenyl)glutathione [extracellular space] + prostaglandin C1(1-) [cytoplasm]
   Genes: SLCO1B1 [HGNC:10959]
   Evidence: PMID 11076396, 14579113

182. Resistance-Nodulation-Cell Division (RND) TCDB:2.A.60.1.5
   hydrogencarbonate [cytoplasm] + S-(2,4-dinitrophenyl)glutathione [cytoplasm] + prostaglandin C2 [extracellular space] <-> hydrogencarbonate [extracellular space] + S-(2,4-dinitrophenyl)glutathione [extracellular space] + prostaglandin C2 [cytoplasm]
   Genes: SLCO1B1 [HGNC:10959]
   Evidence: PMID 11076396, 14579113

183. Resistance-Nodulation-Cell Division (RND) TCDB:2.A.60.1.5
   hydrogencarbonate [cytoplasm] + S-(2,4-dinitrophenyl)glutathione [cytoplasm] + prostaglandin D1 [extracellular space] <-> hydrogencarbonate [extracellular space] + S-(2,4-dinitrophenyl)glutathione [extracellular space] + prostaglandin D1 [cytoplasm]
   Genes: SLCO1B1 [HGNC:10959]
   Evidence: PMID 11076396, 14579113

184. Resistance-Nodulation-Cell Division (RND) TCDB:2.A.60.1.5
   hydrogencarbonate [cytoplasm] + prostaglandin D2(1-) [extracellular space] + S-(2,4-dinitrophenyl)glutathione [cytoplasm] <-> hydrogencarbonate [extracellular space] + prostaglandin D2(1-) [cytoplasm] + S-(2,4-dinitrophenyl)glutathione [extracellular space]
   Genes: SLCO1B1 [HGNC:10959]
   Evidence: PMID 11076396, 14579113

185. Resistance-Nodulation-Cell Division (RND) TCDB:2.A.60.1.5
   hydrogencarbonate [cytoplasm] + S-(2,4-dinitrophenyl)glutathione [cytoplasm] + prostaglandin D3 [extracellular space] <-> hydrogencarbonate [extracellular space] + S-(2,4-dinitrophenyl)glutathione [extracellular space] + prostaglandin D3 [cytoplasm]
   Genes: SLCO1B1 [HGNC:10959]
   Evidence: PMID 11076396, 14579113

186. Resistance-Nodulation-Cell Division (RND) TCDB:2.A.60.1.5
   hydrogencarbonate [cytoplasm] + prostaglandin E1(1-) [extracellular space] + S-(2,4-dinitrophenyl)glutathione [cytoplasm] <-> hydrogencarbonate [extracellular space] + prostaglandin E1(1-) [cytoplasm] + S-(2,4-dinitrophenyl)glutathione [extracellular space]
   Genes: SLCO1B1 [HGNC:10959]
   Evidence: PMID 11076396, 14579113

187. Resistance-Nodulation-Cell Division (RND) TCDB:2.A.60.1.5
   hydrogencarbonate [cytoplasm] + S-(2,4-dinitrophenyl)glutathione [cytoplasm] + prostaglandin E3 [extracellular space] <-> hydrogencarbonate [extracellular space] + S-(2,4-dinitrophenyl)glutathione [extracellular space] + prostaglandin E3 [cytoplasm]
   Genes: SLCO1B1 [HGNC:10959]
   Evidence: PMID 11076396, 14579113

188. Resistance-Nodulation-Cell Division (RND) TCDB:2.A.60.1.5
   hydrogencarbonate [cytoplasm] + S-(2,4-dinitrophenyl)glutathione [cytoplasm] + prostaglandin F1alpha [extracellular space] <-> hydrogencarbonate [extracellular space] + S-(2,4-dinitrophenyl)glutathione [extracellular space] + prostaglandin F1alpha [cytoplasm]
   Genes: SLCO1B1 [HGNC:10959]
   Evidence: PMID 11076396, 14579113

189. Resistance-Nodulation-Cell Division (RND) TCDB:2.A.60.1.5
   hydrogencarbonate [cytoplasm] + prostaglandin F2alpha(1-) [extracellular space] + S-(2,4-dinitrophenyl)glutathione [cytoplasm] <-> hydrogencarbonate [extracellular space] + prostaglandin F2alpha(1-) [cytoplasm] + S-(2,4-dinitrophenyl)glutathione [extracellular space]
   Genes: SLCO1B1 [HGNC:10959]
   Evidence: PMID 11076396, 14579113

190. Resistance-Nodulation-Cell Division (RND) TCDB:2.A.60.1.5
   hydrogencarbonate [cytoplasm] + S-(2,4-dinitrophenyl)glutathione [cytoplasm] + prostaglandin F2beta [extracellular space] <-> hydrogencarbonate [extracellular space] + S-(2,4-dinitrophenyl)glutathione [extracellular space] + prostaglandin F2beta [cytoplasm]
   Genes: SLCO1B1 [HGNC:10959]
   Evidence: PMID 11076396, 14579113

191. Resistance-Nodulation-Cell Division (RND) TCDB:2.A.60.1.5
   hydrogencarbonate [cytoplasm] + S-(2,4-dinitrophenyl)glutathione [cytoplasm] + prostaglandin G2 [extracellular space] <-> hydrogencarbonate [extracellular space] + S-(2,4-dinitrophenyl)glutathione [extracellular space] + prostaglandin G2 [cytoplasm]
   Genes: SLCO1B1 [HGNC:10959]
   Evidence: PMID 11076396, 14579113

192. Resistance-Nodulation-Cell Division (RND) TCDB:2.A.60.1.5
   hydrogencarbonate [cytoplasm] + prostaglandin H2(1-) [extracellular space] + S-(2,4-dinitrophenyl)glutathione [cytoplasm] <-> hydrogencarbonate [extracellular space] + prostaglandin H2(1-) [cytoplasm] + S-(2,4-dinitrophenyl)glutathione [extracellular space]
   Genes: SLCO1B1 [HGNC:10959]
   Evidence: PMID 11076396, 14579113

193. Resistance-Nodulation-Cell Division (RND) TCDB:2.A.60.1.5
   hydrogencarbonate [cytoplasm] + prostaglandin I2(1-) [extracellular space] + S-(2,4-dinitrophenyl)glutathione [cytoplasm] <-> hydrogencarbonate [extracellular space] + prostaglandin I2(1-) [cytoplasm] + S-(2,4-dinitrophenyl)glutathione [extracellular space]
   Genes: SLCO1B1 [HGNC:10959]
   Evidence: PMID 11076396, 14579113

194. Resistance-Nodulation-Cell Division (RND) TCDB:2.A.60.1.14
   hydrogencarbonate [extracellular space] + histaminium [cytoplasm] + S-(2,4-dinitrophenyl)glutathione [extracellular space] <-> hydrogencarbonate [cytoplasm] + histaminium [extracellular space] + S-(2,4-dinitrophenyl)glutathione [cytoplasm]
   Genes: SLCO1A2 [HGNC:10956]
   Evidence: PMID 14579113

195. Resistance-Nodulation-Cell Division (RND) TCDB:2.A.60.1.14
   hydrogencarbonate [extracellular space] + noradrenaline [cytoplasm] + S-(2,4-dinitrophenyl)glutathione [extracellular space] <-> hydrogencarbonate [cytoplasm] + noradrenaline [extracellular space] + S-(2,4-dinitrophenyl)glutathione [cytoplasm]
   Genes: SLCO1A2 [HGNC:10956]
   Evidence: PMID 14579113

196. Resistance-Nodulation-Cell Division (RND) TCDB:2.A.60.1.14
   hydrogencarbonate [extracellular space] + serotonin(1+) [cytoplasm] + S-(2,4-dinitrophenyl)glutathione [extracellular space] <-> hydrogencarbonate [cytoplasm] + serotonin(1+) [extracellular space] + S-(2,4-dinitrophenyl)glutathione [cytoplasm]
   Genes: SLCO1A2 [HGNC:10956]
   Evidence: PMID 14579113

197. Resistance-Nodulation-Cell Division (RND) TCDB:2.A.60.1.14
   hydrogencarbonate [extracellular space] + dopaminium(1+) [cytoplasm] + S-(2,4-dinitrophenyl)glutathione [extracellular space] <-> hydrogencarbonate [cytoplasm] + dopaminium(1+) [extracellular space] + S-(2,4-dinitrophenyl)glutathione [cytoplasm]
   Genes: SLCO1A2 [HGNC:10956]
   Evidence: PMID 14579113

198. bilirubin monoglucuronide transport via bicarbonate countertransport
   hydrogencarbonate [cytoplasm] + mono(glucosyluronic acid)bilirubin(2-) [extracellular space] <-> hydrogencarbonate [extracellular space] + mono(glucosyluronic acid)bilirubin(2-) [cytoplasm]
   Genes: SLCO1B1 [HGNC:10959] or SLCO1B3 [HGNC:10961]
   Evidence: PMID 10358072, 12507753, 9334206

199. bilirubin monoglucuronide transport MDR
   H2O [cytoplasm] + ATP(4-) [cytoplasm] + mono(glucosyluronic acid)bilirubin(2-) [cytoplasm] -> ADP(3-) [cytoplasm] + H+ [cytoplasm] + phosphate [cytoplasm] + mono(glucosyluronic acid)bilirubin(2-) [extracellular space]
   Genes: ABCC1 [HGNC:51]

200. Resistance-Nodulation-Cell Division (RND) TCDB:2.A.60.1.5
   hydrogencarbonate [cytoplasm] + mono(glucosyluronic acid)bilirubin(2-) [extracellular space] + glutathionate(1-) [cytoplasm] <-> hydrogencarbonate [extracellular space] + mono(glucosyluronic acid)bilirubin(2-) [cytoplasm] + glutathionate(1-) [extracellular space]
   Genes: SLCO1B1 [HGNC:10959]
   Evidence: PMID 11076394, 11076396, 14579113

201. Organic anion transporter 5 Utilized transport
   mono(glucosyluronic acid)bilirubin(2-) [extracellular space] <-> mono(glucosyluronic acid)bilirubin(2-) [cytoplasm]
   Genes: SLC22A10 [HGNC:18057]
   Evidence: PMID 11023036, 12739169, 12856180, 12883891, 1554704, 18021224, 4553030, 793184, 8725559, 8781017

202. Resistance-Nodulation-Cell Division (RND) TCDB:2.A.60.1.14
   hydrogencarbonate [cytoplasm] + Cholate c [extracellular space] + glutathionate(1-) [cytoplasm] <-> hydrogencarbonate [extracellular space] + Cholate c [cytoplasm] + glutathionate(1-) [extracellular space]
   Genes: SLCO1A2 [HGNC:10956]
   Evidence: PMID 11076394, 11076396, 14579113

203. cholate transport via bicarbonate countertransport
   hydrogencarbonate [cytoplasm] + Cholate c [extracellular space] <-> hydrogencarbonate [extracellular space] + Cholate c [cytoplasm]
   Genes: SLCO1A2 [HGNC:10956] or SLCO1B1 [HGNC:10959]
   Evidence: PMID 12507753, 9007731, 9334206

204. ABC bile acid transporter
   H2O [cytoplasm] + ATP(4-) [cytoplasm] + Cholate c [cytoplasm] -> ADP(3-) [cytoplasm] + H+ [cytoplasm] + phosphate [cytoplasm] + Cholate c [extracellular space]
   Genes: ABCB11 [HGNC:42] or ABCC3 [HGNC:54]
   Evidence: PMID 9738950, 9806540, 9813153
   Note: for bile acid secretion into bile NJ

205. cholate transport via sodium cotransport
   2 sodium(1+) [extracellular space] + Cholate c [extracellular space] -> 2 sodium(1+) [cytoplasm] + Cholate c [cytoplasm]
   Genes: SLC10A1 [HGNC:10905] or SLC10A2 [HGNC:10906]
   Evidence: PMID 12851823, 7592981, 8132774, 9109432
   Note: electrogenic uptake NJ

206. 4-aminobutyrate reversible transport in via sodium symport (1:2)
   2 sodium(1+) [extracellular space] + gamma-aminobutyric acid [extracellular space] <-> 2 sodium(1+) [cytoplasm] + gamma-aminobutyric acid [cytoplasm]
   Genes: SLC6A1 [HGNC:11042] or SLC6A11 [HGNC:11044] or SLC6A12 [HGNC:11045] or SLC6A13 [HGNC:11046]
   Evidence: PMID 12719981

207. 4-aminobutyrate reversible transport in via proton symport
   H+ [extracellular space] + gamma-aminobutyric acid [extracellular space] <-> H+ [cytoplasm] + gamma-aminobutyric acid [cytoplasm]
   Genes: SLC36A1 [HGNC:18761]
   Evidence: PMID 11390972, 11959859

208. GABA secretion via secretory vesicle (ATP driven)
   H2O [cytoplasm] + ATP(4-) [cytoplasm] + gamma-aminobutyric acid [cytoplasm] -> ADP(3-) [cytoplasm] + H+ [cytoplasm] + phosphate [cytoplasm] + gamma-aminobutyric acid [extracellular space]
   Genes: SLC32A1 [HGNC:11018]
   Evidence: PMID 12750892, 15383652
   Note: SAB This reaction represents the ATP driven secretion of glu from the cell. It leaves out the vesicle because a compartment is not available for that. ATP demand is not known for sure stoichiometrically, but 1:1 H coupling ratio is assumed, which could translate to 3 GABA/ATP.

209. AKG transport via sodium symport
   3 sodium(1+) [extracellular space] + 2-oxoglutarate(2-) [extracellular space] <-> 2-oxoglutarate(2-) [cytoplasm] + 3 sodium(1+) [cytoplasm]
   Genes: SLC13A3 [HGNC:14430]
   Evidence: PMID 10099705, 10794676

210. Major Facilitator(MFS) TCDB:2.A.1.13.1
   2-oxoglutarate(2-) [cytoplasm] + pyruvate [extracellular space] <-> pyruvate [cytoplasm] + 2-oxoglutarate(2-) [extracellular space]
   Evidence: PMID 12739169

211. TCDB:2.A.29.2.4 TCDB:2.A.29.16.1
   sodium(1+) [extracellular space] + 2-oxoglutarate(2-) [extracellular space] -> 2-oxoglutarate(2-) [cytoplasm] + sodium(1+) [cytoplasm]
   Genes: SLC25A19 [HGNC:14409] or SLC25A21 [HGNC:14411]
   Evidence: PMID 11287335, 11327718

212. Major Facilitator(MFS) TCDB:2.A.1.13.1
   acetate [cytoplasm] + 2-oxoglutarate(2-) [extracellular space] <-> 2-oxoglutarate(2-) [cytoplasm] + acetate [extracellular space]
   Evidence: PMID 12739169

213. acetate reversible transport via proton symport
   H+ [extracellular space] + acetate [extracellular space] <-> H+ [cytoplasm] + acetate [cytoplasm]
   Evidence: PMID 9651205

214. Major Facilitator(MFS) TCDB:2.A.1.13.1
   acetoacetate [cytoplasm] + acetate [extracellular space] <-> acetoacetate [extracellular space] + acetate [cytoplasm]
   Genes: SLC16A1 [HGNC:10922]
   Evidence: PMID 12739169

215. Major Facilitator(MFS) TCDB:2.A.1.13.1
   2-hydroxybutyric acid [cytoplasm] + acetate [extracellular space] <-> 2-hydroxybutyric acid [extracellular space] + acetate [cytoplasm]
   Genes: SLC16A1 [HGNC:10922]
   Evidence: PMID 12739169

216. 2-hydroxybutyrate cotransport with proton
   2-hydroxybutyric acid [extracellular space] + H+ [extracellular space] <-> H+ [cytoplasm] + 2-hydroxybutyric acid [cytoplasm]
   Genes: SLC16A1 [HGNC:10922] or SLC16A3 [HGNC:10924] or SLC16A7 [HGNC:10928]
   Evidence: PMID 10510291, 11101640, 12739169, 7835905, 8476015, 9425115, 9508842, 9649795, 9786900, 9824713

217. Major Facilitator(MFS) TCDB:2.A.1.13.1
   2-hydroxybutyric acid [extracellular space] + acetoacetate [cytoplasm] <-> 2-hydroxybutyric acid [cytoplasm] + acetoacetate [extracellular space]
   Genes: SLC16A1 [HGNC:10922]
   Evidence: PMID 12739169

218. Major Facilitator(MFS) TCDB:2.A.1.13.1
   2-hydroxybutyric acid [cytoplasm] + pyruvate [extracellular space] <-> pyruvate [cytoplasm] + 2-hydroxybutyric acid [extracellular space]
   Genes: SLC16A1 [HGNC:10922]
   Evidence: PMID 12739169

219. Major Facilitator(MFS) TCDB:2.A.1.13.1
   2-hydroxybutyric acid [cytoplasm] + formate [extracellular space] <-> 2-hydroxybutyric acid [extracellular space] + formate [cytoplasm]
   Genes: SLC16A1 [HGNC:10922]
   Evidence: PMID 12739169

220. Major Facilitator(MFS) TCDB:2.A.1.13.1
   2-hydroxybutyric acid [cytoplasm] + propionate [extracellular space] <-> 2-hydroxybutyric acid [extracellular space] + propionate [cytoplasm]
   Genes: SLC16A1 [HGNC:10922]
   Evidence: PMID 12739169

221. Major Facilitator(MFS) TCDB:2.A.1.13.1
   2-hydroxybutyric acid [cytoplasm] + (S)-lactate [extracellular space] <-> 2-hydroxybutyric acid [extracellular space] + (S)-lactate [cytoplasm]
   Genes: SLC16A1 [HGNC:10922]
   Evidence: PMID 12739169

222. Major Facilitator(MFS) TCDB:2.A.1.13.1
   2-hydroxybutyric acid [cytoplasm] + butyrate [extracellular space] <-> 2-hydroxybutyric acid [extracellular space] + butyrate [cytoplasm]
   Genes: SLC16A1 [HGNC:10922]
   Evidence: PMID 12739169

223. Major Facilitator(MFS) TCDB:2.A.1.13.1
   2-hydroxybutyric acid [cytoplasm] + all-trans-retinoate [extracellular space] <-> 2-hydroxybutyric acid [extracellular space] + all-trans-retinoate [cytoplasm]
   Evidence: PMID 12739169

224. Major Facilitator(MFS) TCDB:2.A.1.13.1
   2-hydroxybutyric acid [cytoplasm] + 2-oxoglutarate(2-) [extracellular space] <-> 2-oxoglutarate(2-) [cytoplasm] + 2-hydroxybutyric acid [extracellular space]
   Evidence: PMID 12739169

225. Major Facilitator(MFS) TCDB:2.A.1.13.1
   2-hydroxybutyric acid [cytoplasm] + (R)-3-hydroxybutyrate [extracellular space] <-> 2-hydroxybutyric acid [extracellular space] + (R)-3-hydroxybutyrate [cytoplasm]
   Genes: SLC16A1 [HGNC:10922]
   Evidence: PMID 12739169

226. (R)-3-Hydroxybutanoate transport via H+ symport
   H+ [extracellular space] + (R)-3-hydroxybutyrate [extracellular space] <-> H+ [cytoplasm] + (R)-3-hydroxybutyrate [cytoplasm]
   Evidence: PMID 1408469, 16380372

227. Major Facilitator(MFS) TCDB:2.A.1.13.1
   (R)-3-hydroxybutyrate [cytoplasm] + pyruvate [extracellular space] <-> pyruvate [cytoplasm] + (R)-3-hydroxybutyrate [extracellular space]
   Genes: SLC16A1 [HGNC:10922]
   Evidence: PMID 12739169

228. Major Facilitator(MFS) TCDB:2.A.1.13.1
   2-oxoglutarate(2-) [extracellular space] + (R)-3-hydroxybutyrate [cytoplasm] <-> 2-oxoglutarate(2-) [cytoplasm] + (R)-3-hydroxybutyrate [extracellular space]
   Evidence: PMID 12739169

229. Major Facilitator(MFS) TCDB:2.A.1.13.1
   2-oxoglutarate(2-) [extracellular space] + formate [cytoplasm] <-> 2-oxoglutarate(2-) [cytoplasm] + formate [extracellular space]
   Evidence: PMID 12739169

230. Major Facilitator(MFS) TCDB:2.A.1.13.1
   propionate [cytoplasm] + 2-oxoglutarate(2-) [extracellular space] <-> 2-oxoglutarate(2-) [cytoplasm] + propionate [extracellular space]
   Evidence: PMID 12739169

231. Major Facilitator(MFS) TCDB:2.A.1.13.1
   acetoacetate [cytoplasm] + 2-oxoglutarate(2-) [extracellular space] <-> 2-oxoglutarate(2-) [cytoplasm] + acetoacetate [extracellular space]
   Evidence: PMID 12739169

232. acetoacetate transport via proton symport
   H+ [extracellular space] + acetoacetate [extracellular space] <-> H+ [cytoplasm] + acetoacetate [cytoplasm]
   Genes: SLC16A1 [HGNC:10922] or SLC16A7 [HGNC:10928]
   Evidence: PMID 10510291, 11101640, 12739169, 7835905, 8476015, 9425115, 9508842, 9649795, 9786900, 9824713
   Note: originally named AACTP NCD

233. Major Facilitator(MFS) TCDB:2.A.1.13.1
   acetoacetate [cytoplasm] + pyruvate [extracellular space] <-> pyruvate [cytoplasm] + acetoacetate [extracellular space]
   Genes: SLC16A1 [HGNC:10922]
   Evidence: PMID 12739169

234. Major Facilitator(MFS) TCDB:2.A.1.13.1
   acetoacetate [cytoplasm] + formate [extracellular space] <-> acetoacetate [extracellular space] + formate [cytoplasm]
   Genes: SLC16A1 [HGNC:10922]
   Evidence: PMID 12739169

235. Major Facilitator(MFS) TCDB:2.A.1.13.1
   acetoacetate [cytoplasm] + propionate [extracellular space] <-> acetoacetate [extracellular space] + propionate [cytoplasm]
   Genes: SLC16A1 [HGNC:10922]
   Evidence: PMID 12739169

236. Major Facilitator(MFS) TCDB:2.A.1.13.1
   acetoacetate [cytoplasm] + (S)-lactate [extracellular space] <-> acetoacetate [extracellular space] + (S)-lactate [cytoplasm]
   Genes: SLC16A1 [HGNC:10922]
   Evidence: PMID 12739169

237. Major Facilitator(MFS) TCDB:2.A.1.13.1
   acetoacetate [cytoplasm] + all-trans-retinoate [extracellular space] <-> acetoacetate [extracellular space] + all-trans-retinoate [cytoplasm]
   Evidence: PMID 12739169

238. Major Facilitator(MFS) TCDB:2.A.1.13.1
   acetoacetate [extracellular space] + butyrate [cytoplasm] <-> acetoacetate [cytoplasm] + butyrate [extracellular space]
   Genes: SLC16A1 [HGNC:10922]
   Evidence: PMID 12739169

239. Major Facilitator(MFS) TCDB:2.A.1.13.1
   acetoacetate [extracellular space] + (R)-3-hydroxybutyrate [cytoplasm] <-> acetoacetate [cytoplasm] + (R)-3-hydroxybutyrate [extracellular space]
   Genes: SLC16A1 [HGNC:10922]
   Evidence: PMID 12739169

240. Major Facilitator(MFS) TCDB:2.A.1.13.1
   acetate [extracellular space] + (R)-3-hydroxybutyrate [cytoplasm] <-> acetate [cytoplasm] + (R)-3-hydroxybutyrate [extracellular space]
   Genes: SLC16A1 [HGNC:10922]
   Evidence: PMID 12739169

241. Major Facilitator(MFS) TCDB:2.A.1.13.1
   acetate [cytoplasm] + pyruvate [extracellular space] <-> pyruvate [cytoplasm] + acetate [extracellular space]
   Genes: SLC16A1 [HGNC:10922]
   Evidence: PMID 12739169

242. Major Facilitator(MFS) TCDB:2.A.1.13.1
   acetate [extracellular space] + formate [cytoplasm] <-> acetate [cytoplasm] + formate [extracellular space]
   Genes: SLC16A1 [HGNC:10922]
   Evidence: PMID 12739169

243. Major Facilitator(MFS) TCDB:2.A.1.13.1
   propionate [cytoplasm] + acetate [extracellular space] <-> acetate [cytoplasm] + propionate [extracellular space]
   Genes: SLC16A1 [HGNC:10922]
   Evidence: PMID 12739169

244. Major Facilitator(MFS) TCDB:2.A.1.13.1
   acetate [extracellular space] + (S)-lactate [cytoplasm] <-> acetate [cytoplasm] + (S)-lactate [extracellular space]
   Genes: SLC16A1 [HGNC:10922]
   Evidence: PMID 12739169

245. Major Facilitator(MFS) TCDB:2.A.1.13.1
   acetate [extracellular space] + butyrate [cytoplasm] <-> acetate [cytoplasm] + butyrate [extracellular space]
   Genes: SLC16A1 [HGNC:10922]
   Evidence: PMID 12739169

246. Major Facilitator(MFS) TCDB:2.A.1.13.1
   acetate [extracellular space] + all-trans-retinoate [cytoplasm] <-> acetate [cytoplasm] + all-trans-retinoate [extracellular space]
   Evidence: PMID 12739169

247. retinoic acid transport
   all-trans-retinoate [cytoplasm] <-> all-trans-retinoate [extracellular space]
   Evidence: PMID 8630327

248. Major Facilitator(MFS) TCDB:2.A.1.13.1
   pyruvate [extracellular space] + all-trans-retinoate [cytoplasm] <-> pyruvate [cytoplasm] + all-trans-retinoate [extracellular space]
   Evidence: PMID 12739169

249. pyruvate reversible transport via proton symport
   H+ [extracellular space] + pyruvate [extracellular space] <-> H+ [cytoplasm] + pyruvate [cytoplasm]
   Genes: SLC16A1 [HGNC:10922] or SLC16A3 [HGNC:10924] or SLC16A7 [HGNC:10928]
   Evidence: PMID 10510291, 11101640, 12739169, 7835905, 8476015, 9425115, 9508842, 9649795, 9786900, 9824713

250. Major Facilitator(MFS) TCDB:2.A.1.13.1
   formate [cytoplasm] + pyruvate [extracellular space] <-> pyruvate [cytoplasm] + formate [extracellular space]
   Genes: SLC16A1 [HGNC:10922]
   Evidence: PMID 12739169

251. Major Facilitator(MFS) TCDB:2.A.1.13.1
   propionate [cytoplasm] + formate [extracellular space] <-> formate [cytoplasm] + propionate [extracellular space]
   Genes: SLC16A1 [HGNC:10922]
   Evidence: PMID 12739169

252. chloride transport via formate countertransport
   chloride [extracellular space] + 2 formate [cytoplasm] -> chloride [cytoplasm] + 2 formate [extracellular space]
   Genes: SLC26A4 [HGNC:8818]
   Evidence: PMID 12759755

253. glycine reversible transport via sodium and chloride symport (2:1:1)
   2 sodium(1+) [extracellular space] + glycine [extracellular space] + chloride [extracellular space] <-> 2 sodium(1+) [cytoplasm] + glycine [cytoplasm] + chloride [cytoplasm]
   Genes: SLC6A9 [HGNC:11056]
   Evidence: PMID 12719981

254. bicarbonate transport (Cl-/HCO3- exchange)
   hydrogencarbonate [extracellular space] + chloride [cytoplasm] <-> hydrogencarbonate [cytoplasm] + chloride [extracellular space]
   Genes: SLC4A1 [HGNC:11027] or SLC4A2 [HGNC:11028] or SLC4A3 [HGNC:11029] or SLC4A9 [HGNC:11035]
   Evidence: PMID 11302728, 12027221, 14722772

255. chloride transport via bicarbonate countertransport (2:1)
   hydrogencarbonate [cytoplasm] + 2 chloride [extracellular space] -> hydrogencarbonate [extracellular space] + 2 chloride [cytoplasm]
   Genes: SLC26A6 [HGNC:14472]
   Evidence: PMID 12759755

256. K+-Cl- cotransporter (NH4+)
   ammonium [extracellular space] + chloride [extracellular space] <-> ammonium [cytoplasm] + chloride [cytoplasm]
   Genes: SLC12A4 [HGNC:10913] or SLC12A6 [HGNC:10914] or SLC12A7 [HGNC:10915]
   Evidence: PMID 10187864, 10347194, 10600773, 121106695, 12657561, 8663127

257. K+-Cl- cotransport
   potassium(1+) [extracellular space] + chloride [extracellular space] <-> potassium(1+) [cytoplasm] + chloride [cytoplasm]
   Genes: SLC12A4 [HGNC:10913] or SLC12A6 [HGNC:10914] or SLC12A7 [HGNC:10915] or SLC12A5 [HGNC:13818]
   Evidence: PMID 10187864, 10347194, 10600773, 121106695, 12657561, 12739168, 8663127

258. bicarbonate transport (HCl/NaHCO3 exchange)
   H+ [cytoplasm] + hydrogencarbonate [extracellular space] + sodium(1+) [extracellular space] + chloride [cytoplasm] <-> H+ [extracellular space] + hydrogencarbonate [cytoplasm] + sodium(1+) [cytoplasm] + chloride [extracellular space]
   Genes: SLC4A8 [HGNC:11034] or SLC4A10 [HGNC:13811]
   Evidence: PMID 14722772

259. chloride transport via iodide countertransport
   chloride [extracellular space] + 2 iodide [cytoplasm] -> chloride [cytoplasm] + 2 iodide [extracellular space]
   Genes: SLC26A4 [HGNC:8818]
   Evidence: PMID 12759755